# AT5G66819
Organism: Arabidopsis thaliana

Receptors in cell-cell communication lists:
1. AT1G72180: listed by PlantPhoneDB; from literature
2. XIP1: listed by PlantPhoneDB; from literature